Global connectivity in genome-scale metabolic networks revealed by comprehensive FBA-based pathway analysis
Global connectivity in genome-scale metabolic networks revealed by comprehensive FBA-based pathway analysis. Yajie Gao, et al. BMC Microbiol. 2021;21:292. PMC8543872, F4

The calculated pathway from pyruvate to 5-deoxy-ribose. oaa: Oxaloacetate; pyr: Pyruvate; pep: Phosphoenolpyruvate; e4p: D-Erythrose 4-phosphate; accoa: Acetyl-CoA; mal__L: L-Malate; tyr__L: L-Tyrosine; amet: S-Adenosyl-L-methionine; met__L: L-Methionine; glx: Glyoxylate; dhgly: Dehydroglycine; dad_5: 5’-Deoxyadenosine

Automatic matches of the figure's words to Homo sapiens gene names (unchecked): PAEP, PREP, PTPN22, MALL, NFKBIZ, TYRL, METTL2B
